TOMM22: innate immunity interactions
Curated in InnateDB. Organism: Homo sapiens.

TOMM22 interacts with EGR1 (physical association; TOMM22 dna). chromatin immunoprecipitation assay, prostate cancer cell line, PMID 19032775
TOMM22 interacts with Shc1 (physical association). pull down, fibroblast, embryonic fibroblast cell line, PMID 17081113